Pathway figure: GAi protein subunit: A step toward understanding its non-canonical mechanisms
Paper: Gαi protein subunit: A step toward understanding its non-canonical mechanisms. Soraya Villaseca, et al. Front Cell Dev Biol. 2022;10:941870. PMC9449497, F1
Possible Homo sapiens genes, matched automatically to the figure's text: PIK3CA, PIK3CB, PIK3CD, PIK3CG, PIK3R3, PIK3R4, PIK3R5, PIK3R6, PIK3R1, PIK3R2, ARHGEF2, SLC2A4RG, MTG1, RASA1, RGS6, RAF1, MAP2K7, MAP2K1, MAP2K2, PRKAR1A, PRKAR1B, PRKAR2A, PRKAR2B, PRKACA, PRKACB, PRKACG, RIC8B, RIC8A, CCDC88A, PACC1

Caption: Gαi canonical signaling network through receptor activation (A,B) and non-canonical activation (C). (A) The upper panel shows the G-protein canonical signaling activation by the GPCR GEF activity, generating two active species (Gαi-GTP and Gβγ released). The intrinsic GTPase activity of the Gαi subunit hydrolyze GTP to GDP, promoting its re-association with Gβγ. (B) Canonical signaling pathway of Gαi, which is inhibitory of Adenylyl Cyclase (AC), and Gβγ activates MAPK signaling cascade. (C) The non-canonical activation signaling. During this process, Gαi interacts with cytosolic GEFs such as Ric-8 or GIV which stimulate the GDP/GTP exchange, activating Gαi in a receptor-independent manner potentiating the canonical signal or activating non-canonical effectors.
